Data on one enzyme class from the literature (BRENDA) (part 3 of 4)
Reaction: a primary alcohol + NAD(P)+ = an aldehyde + NAD(P)H + H+

KM (continued):
- 3.4 mM for acetaldehyde (pH 6.0, 50°C); Halobacterium salinarum, Halobacterium sp. [Liliensiek 2013]
- 3.6 mM for (S)-2-Hydroxypropiophenone (at pH 7.5 and 30°C); Ralstonia sp. [Kulig 2013]
- 3.97 mM for Butanal; Acinetobacter calcoaceticus [Wales 1994]
- 30.2 mM for acetoin (with NADH as cosubstrate, at pH 6.0 and 70°C); Thermococcus kodakarensis [Wu 2013]
- 4.8 mM for 2-Methoxybenzaldehyde (pH 6.5, 30°C); Solanum tuberosum [Montesano 2003]
- 44 mM for ethanol (pH 10.0, temperature not specified in the publication); Haloferax volcanii [Timpson 2012b]
- 4790 mM for ethanol; Saccharomyces cerevisiae [Wales 1994]
- 5.1 mM for acetaldehyde (pH 6.0, 50°C); Haloarcula marismortui [Timpson 2012a]
- 5.2 mM for Cyclohexanol (at pH 9.0 and 30°C); Ralstonia sp. [Kulig 2013]
- 5.5 mM for hexanal (pH 6.5, 30°C); Solanum tuberosum [Montesano 2003]
- 5.8 mM for pentan-1-ol; Acinetobacter calcoaceticus [Wales 1994]
- 52.7 mM for butan-1-ol; Acinetobacter calcoaceticus [Wales 1994]
- 54.4 mM for D-xylose (60°C, pH 10.5); Thermococcus sibiricus [Stekhanova 2010]
- 54.4 mM for D-xylose (pH 10.5, 60°C); Thermococcus sibiricus [Stekhanova 2010]
- 6.2 mM for octan-1-ol; Saccharomyces cerevisiae [Wales 1994]
- 6.7 mM for 1-butanol (pH 10.0, temperature not specified in the publication); Haloferax volcanii [Timpson 2012b]
- 6.8 mM for hexan-1-ol; Saccharomyces cerevisiae [Wales 1994]
- 6.9 mM for Salicylaldehyde (pH 6.5, 30°C); Solanum tuberosum [Montesano 2003]
- 61.3 mM for meso-2,3-butanediol (with NAD+ as cosubstrate, at pH 6.0 and 70°C); Thermococcus kodakarensis [Wu 2013]
- 727 mM for ethanol; Acinetobacter calcoaceticus [Wales 1994]
- 78.6 mM for butan-1-ol; Saccharomyces cerevisiae [Wales 1994]
- 8.8 mM for acetaldehyde (cofactor NADPH); Cucumis melo [Rhodes 1973]
- 9.2 mM for acetaldehyde (pH 6.0, temperature not specified in the publication); Haloferax volcanii [Timpson 2012b]
- 9.5 mM for Butanal (enzyme from strain NRRL B593, at pH 7.5 and 25°C); Clostridium beijerinckii [Hiu 1987]
- 9.5 mM for Butanal (strain B593); Clostridium beijerinckii [Hiu 1987]

kcat:
- 0.45 s-1 for NADP+ (60°C, pH 10.5); Thermococcus sibiricus [Stekhanova 2010]
- 0.45 s-1 for NADP+ (pH 10.5, 60°C); Thermococcus sibiricus [Stekhanova 2010]
- 0.48 s-1 for 1-butanol (substrates NAD+ and 1-butanol, pH 9.0, 30°C); Pyrococcus horikoshii [Sugimoto 2017]
- 0.5 s-1 for NAD+ (substrates NAD+ and 1-butanol, pH 9.0, 30°C); Pyrococcus horikoshii [Sugimoto 2017]
- 0.53 s-1 for 2-propanol (60°C, pH 10.5); Thermococcus sibiricus [Stekhanova 2013, Stekhanova 2010]
- 0.53 s-1 for 2-propanol (pH 10.5, 60°C); Thermococcus sibiricus [Stekhanova 2010]
- 0.7 s-1 for D-xylose (60°C, pH 10.5); Thermococcus sibiricus [Stekhanova 2010]
- 0.7 s-1 for D-xylose (pH 10.5, 60°C); Thermococcus sibiricus [Stekhanova 2010]
- 0.82 s-1 for Butanal (substrates NADH and butanal, pH 5.5, 30°C); Pyrococcus horikoshii [Sugimoto 2017]
- 1.4 s-1 for 2,3-Pentanedione (60°C, pH 7.5); Thermococcus sibiricus [Stekhanova 2013]
- 1.51 s-1 for NADPH (60°C, pH 7.5); Thermococcus sibiricus [Stekhanova 2010]
- 1.51 s-1 for NADPH (60°C, pH 7.5, cosubstrate: pyruvaldehyde); Thermococcus sibiricus [Stekhanova 2013]
- 1.51 s-1 for NADPH (pH 7.5, 60°C); Thermococcus sibiricus [Stekhanova 2010]
- 10.4 s-1 for NAD+ (with (RS)-1-phenylethanol as cosubstrate, at pH 6.0 and 70°C); Thermococcus kodakarensis [Wu 2013]
- 10.5 s-1 for NADP+ (with (RS)-1-phenylethanol as cosubstrate, at pH 6.0 and 70°C); Thermococcus kodakarensis [Wu 2013]
- 13.7 s-1 for acetoin (with NADH as cosubstrate, at pH 6.0 and 70°C); Thermococcus kodakarensis [Wu 2013]
- 13.9 s-1 for ethanol; Acinetobacter calcoaceticus [Wales 1994]
- 15.6 s-1 for NADH (with acetoin as cosubstrate, at pH 6.0 and 70°C); Thermococcus kodakarensis [Wu 2013]
- 17.3 s-1 for NADPH (with acetoin as cosubstrate, at pH 6.0 and 70°C); Thermococcus kodakarensis [Wu 2013]
- 19.6 s-1 for Butanal; Saccharomyces cerevisiae [Wales 1994]
- 2.02 s-1 for NADP+ (60°C, pH 10.5, cosubstrate: 2,5-hexandiol); Thermococcus sibiricus [Stekhanova 2013]
- 2.04 s-1 for Pyruvaldehyde (60°C, pH 7.5); Thermococcus sibiricus [Stekhanova 2013, Stekhanova 2010]
- 2.04 s-1 for Pyruvaldehyde (pH 7.5, 60°C); Thermococcus sibiricus [Stekhanova 2010]
- 2.2 s-1 for (2S,5S)-2,5-hexanediol (60°C, pH 10.5); Thermococcus sibiricus [Stekhanova 2013]
- 210 s-1 for acetaldehyde (cosubstrate NADPH, moderately ethanol producing strain, pH 7.0, 55°C); Acetivibrio thermocellus [Zheng 2015]
- 220 s-1 for acetaldehyde (cosubstrate NADH, moderately ethanol producing strain, pH 7.0, 55°C); Acetivibrio thermocellus [Zheng 2015]
- 220 s-1 for NADH (moderately ethanol producing strain, pH 7.0, 55°C); Acetivibrio thermocellus [Zheng 2015]
- 240 s-1 for acetaldehyde (wild-type, pH 7.0, 55°C); Acetivibrio thermocellus [Zheng 2015]
- 240 s-1 for NADH (wild-type, pH 7.0, 55°C); Acetivibrio thermocellus [Zheng 2015]
- 25.4 s-1 for octan-1-ol; Acinetobacter calcoaceticus [Wales 1994]
- 26.3 s-1 for Butanal; Acinetobacter calcoaceticus [Wales 1994]
- 280 s-1 for NADPH (moderately ethanol producing strain, pH 7.0, 55°C); Acetivibrio thermocellus [Zheng 2015]
- 30 s-1 for NADP+ (with meso-2,3-butanediol as cosubstrate, at pH 6.0 and 70°C); Thermococcus kodakarensis [Wu 2013]
- 30.8 s-1 for NAD+ (with meso-2,3-butanediol as cosubstrate, at pH 6.0 and 70°C); Thermococcus kodakarensis [Wu 2013]
- 35.1 s-1 for ethanol; Saccharomyces cerevisiae [Wales 1994]
- 35.7 s-1 for (RS)-1-phenylethanol (with NAD+ as cosubstrate, at pH 6.0 and 70°C); Thermococcus kodakarensis [Wu 2013]
- 38.3 s-1 for butan-1-ol; Acinetobacter calcoaceticus [Wales 1994]
- 38.9 s-1 for heptan-1-ol; Acinetobacter calcoaceticus [Wales 1994]
- 39.4 s-1 for hexan-1-ol; Acinetobacter calcoaceticus [Wales 1994]
- 39.8 s-1 for octan-1-ol; Saccharomyces cerevisiae [Wales 1994]
- 40.3 s-1 for hexan-1-ol; Saccharomyces cerevisiae [Wales 1994]
- 43.8 s-1 for meso-2,3-butanediol (with NAD+ as cosubstrate, at pH 6.0 and 70°C); Thermococcus kodakarensis [Wu 2013]
- 44.7 s-1 for pentan-1-ol; Acinetobacter calcoaceticus [Wales 1994]
- 50.6 s-1 for butan-1-ol; Saccharomyces cerevisiae [Wales 1994]
- 6.66 s-1 for propanal (substrates NADH and propanal, pH 5.5, 30°C); Pyrococcus horikoshii [Sugimoto 2017]
- 6.96 s-1 for pentanal (substrates NADH and pentanal, pH 5.5, 30°C); Pyrococcus horikoshii [Sugimoto 2017]
- 62.9 s-1 for pentan-1-ol; Saccharomyces cerevisiae [Wales 1994]
- 7.4 s-1 for NADH (substrates NADH and butanal, pH 5.5, 30°C); Pyrococcus horikoshii [Sugimoto 2017]
- 7.87 s-1 for NADPH (substrates NADPH and butanal, pH 5.5, 30°C); Pyrococcus horikoshii [Sugimoto 2017]

kcat/KM:
- 0.003 mM-1 s-1 for 2-propanol (60°C, pH 10.5); Thermococcus sibiricus [Stekhanova 2010]
- 0.0032 mM-1 s-1 for 2-propanol (60°C, pH 10.5); Thermococcus sibiricus [Stekhanova 2013]
- 0.013 mM-1 s-1 for D-xylose (60°C, pH 10.5); Thermococcus sibiricus [Stekhanova 2010]
- 0.07 mM-1 s-1 for ethanol (pH 10.0, temperature not specified in the publication); Haloferax volcanii [Timpson 2012b]
- 0.11 mM-1 s-1 for Pyruvaldehyde (60°C, pH 7.5); Thermococcus sibiricus [Stekhanova 2013, Stekhanova 2010]
- 0.15 mM-1 s-1 for (RS)-1-phenylethanol (with NAD+ as cosubstrate, at pH 6.0 and 70°C); Thermococcus kodakarensis [Wu 2013]
- 0.17 mM-1 s-1 for (2S,5S)-2,5-hexanediol (60°C, pH 10.5); Thermococcus sibiricus [Stekhanova 2013]
- 0.45 mM-1 s-1 for acetoin (with NADH as cosubstrate, at pH 6.0 and 70°C); Thermococcus kodakarensis [Wu 2013]
- 0.479 mM-1 s-1 for 1-butanol (pH 10.0, temperature not specified in the publication); Haloferax volcanii [Timpson 2012b]
- 0.71 mM-1 s-1 for meso-2,3-butanediol (with NAD+ as cosubstrate, at pH 6.0 and 70°C); Thermococcus kodakarensis [Wu 2013]
- 0.744 mM-1 s-1 for acetaldehyde (pH 6.0, temperature not specified in the publication); Haloferax volcanii [Timpson 2012b]
- 0.92 mM-1 s-1 for 1-butanol (substrates NAD+ and 1-butanol, pH 9.0, 30°C); Pyrococcus horikoshii [Sugimoto 2017]
- 1.33 mM-1 s-1 for 2,3-Pentanedione (60°C, pH 7.5); Thermococcus sibiricus [Stekhanova 2013]
- 101 mM-1 s-1 for NADP+ (60°C, pH 10.5, cosubstrate: 2,5-hexandiol); Thermococcus sibiricus [Stekhanova 2013]
- 117 mM-1 s-1 for NAD+ (with (RS)-1-phenylethanol as cosubstrate, at pH 6.0 and 70°C); Thermococcus kodakarensis [Wu 2013]
- 12.39 mM-1 s-1 for NADP+ (pH 10.0, temperature not specified in the publication); Haloferax volcanii [Timpson 2012b]
- 1300 mM-1 s-1 for NADH (moderately ethanol producing strain, pH 7.0, 55°C); Acetivibrio thermocellus [Zheng 2015]
- 149 mM-1 s-1 for NADH (with acetoin as cosubstrate, at pH 6.0 and 70°C); Thermococcus kodakarensis [Wu 2013]
- 15.14 mM-1 s-1 for NADPH (substrates NADPH and butanal, pH 5.5, 30°C); Pyrococcus horikoshii [Sugimoto 2017]
- 150 mM-1 s-1 for acetaldehyde (cosubstrate NADH, moderately ethanol producing strain, pH 7.0, 55°C); Acetivibrio thermocellus [Zheng 2015]
- 150 mM-1 s-1 for acetaldehyde (cosubstrate NADPH, moderately ethanol producing strain, pH 7.0, 55°C); Acetivibrio thermocellus [Zheng 2015]
- 150 mM-1 s-1 for acetaldehyde (wild-type, pH 7.0, 55°C); Acetivibrio thermocellus [Zheng 2015]
- 153 mM-1 s-1 for NADPH (with acetoin as cosubstrate, at pH 6.0 and 70°C); Thermococcus kodakarensis [Wu 2013]
- 159 mM-1 s-1 for NADP+ (with (RS)-1-phenylethanol as cosubstrate, at pH 6.0 and 70°C); Thermococcus kodakarensis [Wu 2013]
- 16.67 mM-1 s-1 for NAD+ (substrates NAD+ and 1-butanol, pH 9.0, 30°C); Pyrococcus horikoshii [Sugimoto 2017]
- 2.4 mM-1 s-1 for propanal (substrates NADH and propanal, pH 5.5, 30°C); Pyrococcus horikoshii [Sugimoto 2017]
- 20.45 mM-1 s-1 for NADP+ (60°C, pH 10.5); Thermococcus sibiricus [Stekhanova 2010]
- 242.8 mM-1 s-1 for NADPH (pH 6.0, temperature not specified in the publication); Haloferax volcanii [Timpson 2012b]
- 243 mM-1 s-1 for NAD+ (with meso-2,3-butanediol as cosubstrate, at pH 6.0 and 70°C); Thermococcus kodakarensis [Wu 2013]
- 265 mM-1 s-1 for NADP+ (with meso-2,3-butanediol as cosubstrate, at pH 6.0 and 70°C); Thermococcus kodakarensis [Wu 2013]
- 2700 mM-1 s-1 for NADH (wild-type, pH 7.0, 55°C); Acetivibrio thermocellus [Zheng 2015]
- 3.82 mM-1 s-1 for Butanal (substrates NADH and butanal, pH 5.5, 30°C); Pyrococcus horikoshii [Sugimoto 2017]
- 3700 mM-1 s-1 for NADPH (moderately ethanol producing strain, pH 7.0, 55°C); Acetivibrio thermocellus [Zheng 2015]
- 672.7 mM-1 s-1 for NADH (substrates NADH and butanal, pH 5.5, 30°C); Pyrococcus horikoshii [Sugimoto 2017]
- 75.5 mM-1 s-1 for NADPH (60°C, pH 7.5); Thermococcus sibiricus [Stekhanova 2010]
- 76 mM-1 s-1 for NADPH (60°C, pH 7.5, cosubstrate: pyruvaldehyde); Thermococcus sibiricus [Stekhanova 2013]
- 77.33 mM-1 s-1 for pentanal (substrates NADH and pentanal, pH 5.5, 30°C); Pyrococcus horikoshii [Sugimoto 2017]

Specific activity:
- specific activities of enzyme mutants with the different substrates, overview; Starmerella magnoliae [Bartsch 2020]
- 0.01 µmol/min/mg (with acetone, at pH 7.5 and 30°C); Ralstonia sp. [Kulig 2013]
- 0.025 µmol/min/mg (wild-type, cofoactor NADPH, pH 7.6, 55°C); Acetivibrio thermocellus [Brown 2011]
- 0.05 µmol/min/mg (with acetaldehyde, at pH 7.5 and 30°C); Ralstonia sp. [Kulig 2013]
- 0.052 µmol/min/mg (mutant P704L/H734R, cofoactor NADH, pH 7.6, 55°C); Acetivibrio thermocellus [Brown 2011]
- 0.08 µmol/min/mg (with 2,5-hexandione, at pH 7.5 and 30°C); Ralstonia sp. [Kulig 2013]
- 0.11 µmol/min/mg (with cyclohexanone, at pH 7.5 and 30°C); Ralstonia sp. [Kulig 2013]
- 0.12 µmol/min/mg (mutant P704L/H734R, cofoactor NADPH, pH 7.6, 55°C); Acetivibrio thermocellus [Brown 2011]
- 0.33 µmol/min/mg (wild-type enzyme, pH 6.5, 28°C, substrate (4R,6S)-6-(chloromethyl)oxane-2,4-diol); Starmerella magnoliae [Bartsch 2020]
- 0.56 µmol/min/mg (with 4-phenyl-2-butanone, at pH 7.5 and 30°C); Ralstonia sp. [Kulig 2013]
- 11.58 µmol/min/mg (with 3-methylcyclohexanol, at pH 10.5 and 30°C); Ralstonia sp. [Kulig 2013]
- 11.7 µmol/min/mg (with 3-fluorobenzaldehyde, at pH 7.5 and 30°C); Ralstonia sp. [Kulig 2013]
- 12.62 µmol/min/mg (with 3-methylcyclohexanone, at pH 7.5 and 30°C); Ralstonia sp. [Kulig 2013]
- 12.9 µmol/min/mg (wild-type enzyme, pH 7.0, 28°C, substrate (4R,6R)-6-butyloxane-2,4-diol); Starmerella magnoliae [Bartsch 2020]
- 17.1 µmol/min/mg (with (S)-2-hydroxypropiophenone, at pH 7.5 and 30°C); Ralstonia sp. [Kulig 2013]
- 18.83 µmol/min/mg (with cyclohexenol, at pH 10.5 and 30°C); Ralstonia sp. [Kulig 2013]
- 2.7 µmol/min/mg (wild-type, cofoactor NADH, pH 7.6, 55°C); Acetivibrio thermocellus [Brown 2011]
- 23.31 µmol/min/mg (2-bromobenzaldehyde, at pH 7.5 and 30°C); Ralstonia sp. [Kulig 2013]
- 362.6 µmol/min/mg (with (R)-2-hydroxypropiophenone, at pH 7.5 and 30°C); Ralstonia sp. [Kulig 2013]
- 4.11 µmol/min/mg (wild-type enzyme, pH 7.0, 28°C, substrate ethyl acetoacetate); Starmerella magnoliae [Bartsch 2020]
- 4.11 µmol/min/mg (wild-type enzyme, pH 7.5, 28°C, substrate (4R,6S)-6-(chloromethyl)oxane-2,4-diol); Starmerella magnoliae [Bartsch 2020]
- 4.35 µmol/min/mg (with acetophenone, at pH 7.5 and 30°C); Ralstonia sp. [Kulig 2013]
- 4.89 µmol/min/mg (with benzaldehyde, at pH 7.5 and 30°C); Ralstonia sp. [Kulig 2013]
- 8.36 µmol/min/mg (with cyclohexanol, at pH 10.5 and 30°C); Ralstonia sp. [Kulig 2013]
- 9.78 µmol/min/mg (with cyclohexanone, at pH 7.5 and 30°C); Ralstonia sp. [Kulig 2013]

Function:
- evolution (ADHs structure and function comparisons, SDR family enzymes structure-function comparisons, overview); Thermoanaerobacter ethanolicus [An 2019]
- evolution (NAD(P)-dependent group III alcohol dehydrogenases (ADHs), well known as iron-activated enzymes); Pyrococcus horikoshii [Sugimoto 2017]
- malfunction (the optimized ADHA variant shows a 7fold higher oxidative activity, a 26°C increased stability, and is applied to develop an efficient chlorolactol oxidation process); Starmerella magnoliae [Bartsch 2020]
- physiological function (enzyme ADHA from Candida magnoliae strain DSMZ 70638 is identified to efficiently catalyze the regioselective hydroxy-lactone oxidations to hydroxy-lactones. Hydroxy-lactones are common intermediates in industrial processes to cholesterol lowering (va)statin drugs. ADH catalyzed oxidations can be developed to efficient and safe processes, but the ADHA wild-type enzyme is not productive enough in chlorolactol oxidation); Starmerella magnoliae [Bartsch 2020]

Localisation:
- cytosol; Moniezia expansa, Rattus norvegicus [Brophy 1990, Thomas 2005]
- membrane; Homo sapiens [Belyaeva 2002]
- membrane (integral-membrane protein); Homo sapiens [Lundova 2015]
- microsome; Homo sapiens [Belyaeva 2002, Lundova 2015]

Source tissue:
- no or very low expression in lungs, spleen, pancreas, large intestine and eye; Homo sapiens [Lundova 2015]
- adrenal gland; Homo sapiens [Belyaeva 2002, Lundova 2015]
- alimentary canal (digestive tract); Gallus gallus [Hirschberg 2001]
- brain; Homo sapiens [Belyaeva 2002]
- epithelial cell (small intestine); Rattus norvegicus [Thomas 2005]
- heart; Homo sapiens [Belyaeva 2002]
- kidney; Homo sapiens [Belyaeva 2002, Lundova 2015]
- leaf; Solanum tuberosum [Montesano 2003]
- liver; Homo sapiens, Equus caballus [Belyaeva 2002, Holec 2016]
- mammary gland; Homo sapiens [Belyaeva 2002]
- pancreas; Homo sapiens [Belyaeva 2002]
- placenta; Homo sapiens [Belyaeva 2002]
- prostate gland; Homo sapiens [Belyaeva 2002]
- retina; Homo sapiens [Lundova 2015]
- skeletal muscle; Homo sapiens [Belyaeva 2002]
- small intestine; Rattus norvegicus [Thomas 2005]
- spinal cord; Homo sapiens [Belyaeva 2002]
- stomach; Homo sapiens [Belyaeva 2002, Lundova 2015]
- thyroid gland; Homo sapiens [Belyaeva 2002]
- thyroid gland (highest expression); Homo sapiens [Lundova 2015]
- trachea; Homo sapiens [Belyaeva 2002]
- villus (small intestine); Rattus norvegicus [Thomas 2005]

Variants:
- development of improved enzyme variants ADHA-0398 and -0381 shows +26°C improved melting temperature and 17fold higher oxidative activity at pH 6.5 towards (4R,6S)-6-(chloromethyl)oxane-2,4-diol but only 6fold at pH 7.5, method development, overview; Starmerella magnoliae [Bartsch 2020]
- D194A (the mutation results in substantial catalytic deficiency (2.8% compared to the wild type enzyme)); Pectobacterium atrosepticum [Elleuche 2014]
- E43K/S97C/T148S/A155H/P210C/L227V/Y244F (site-directed mutagenesis, mutant ADHA-0381, the mutant shows increased thermostability and altered pH conditions compared to the wild-type enzyme); Starmerella magnoliae [Bartsch 2020]
- E43K/S97C/T148S/T194V/M206D/P210C/L227V (site-directed mutagenesis, mutant ADHA-0398, the mutant shows increased thermostability and altered pH conditions compared to the wild-type enzyme); Starmerella magnoliae [Bartsch 2020]
- G198D (site-directed mutagenesis, the variant of the NAD(P)H-dependent ADH, TeSADH, shows a significant switch of cofactor dependence from NADPH towards NADH compared to the wild-type enzyme); Thermoanaerobacter ethanolicus [An 2019]
- H198A (inactive); Pectobacterium atrosepticum [Elleuche 2014]
- H267A (inactive); Pectobacterium atrosepticum [Elleuche 2014]
- H281A (inactive); Pectobacterium atrosepticum [Elleuche 2014]
- H363A (the mutant with full activity is not able to grow on butanal-containing medium); Pectobacterium atrosepticum [Elleuche 2014]
- P704L/H734R (the ethanol tolerant phenotype of Clostridium thermocellum is primarily due to a mutated bifunctional acetaldehyde-CoA/alcohol dehydrogenase gene (adhE). The mutant displays a complete loss of NADH-dependent activity with concomitant acquisition of NADPH-dependent activity. The reduction in specific activity with respect to NADH is far greater (about 25fold less activity) than the increase with respect to NADPH. Although total ADH activity dropps by 25fold, ethanol production does not drop significantly between strains under these conditions); Acetivibrio thermocellus [Brown 2011]
- S97C/M206D (site-directed mutagenesis, mutant ADHA-0279, the mutant shows increased thermostability and altered pH conditions compared to the wild-type enzyme); Starmerella magnoliae [Bartsch 2020]
- S97C/M206D/P210C (site-directed mutagenesis, mutant ADHA-0278, the mutant shows increased thermostability and altered pH conditions compared to the wild-type enzyme); Starmerella magnoliae [Bartsch 2020]
- S97C/T148S/A155H/P210C/L227V (site-directed mutagenesis, mutant ADHA-0391, the mutant shows increased thermostability and altered pH conditions compared to the wild-type enzyme); Starmerella magnoliae [Bartsch 2020]
- S97C/T148S/A155H/P210C/L227V/Y244F (site-directed mutagenesis, mutant ADHA-0384, the mutant shows increased thermostability and altered pH conditions compared to the wild-type enzyme); Starmerella magnoliae [Bartsch 2020]
- W110A (site-directed mutagenesis, the mutant is able not only to reduce phenyl-ring-containing ketones with high enantioselectivity, but it can also racemize the corresponding enantiopure alcohols); Thermoanaerobacter ethanolicus [An 2019]
- W110A/I86A (site-directed mutagenesis, the mutant of TeSADH reduces phenyl-ring-containing ketones with high enantioselectivity and racemizes the corresponding enantiopure alcohols, and it expands substrate specificity to accommodate ketones bearing two sterically demanding groups); Thermoanaerobacter ethanolicus [An 2019]

Subunits:
- x * 36000, SDS-PAGE; Homo sapiens [Lundova 2015]
- x * 37300, calculated and SDS-PAGE; Halobacterium sp. [Liliensiek 2013]
- x * 41600, His-tagged protein, SDS-PAGE, mass spectrometry; Haloarcula marismortui [Timpson 2012a]
- x * 42100, calculated from amino acid sequence; Pectobacterium atrosepticum [Elleuche 2014]
- x * 43200, SDS-PAGE; Pectobacterium atrosepticum [Elleuche 2014]
- dimer (2 * 26200, calculated from sequence); Thermococcus sibiricus [Stekhanova 2010]
- dimer (2 * 28700, SDS-PAGE); Thermococcus sibiricus [Stekhanova 2010]
- monomer (1 * 31000, SDS-PAGE); Thermococcus kodakarensis [Wu 2013]
- monomer (1 * 31464, calculated from amino acid sequence); Thermococcus kodakarensis [Wu 2013]
- monomer (1 * 36500, 2-D gel electrophoresis); Gallus gallus [Hirschberg 2001]
- monomer (1 * 43500, SDS-PAGE); Saccharomyces cerevisiae [Wales 1994]
- tetramer; Thermococcus sibiricus [Stekhanova 2013]
- tetramer (4 * 37800, SDS-PAGE); Haloferax volcanii [Timpson 2012b]
- tetramer (4 * 40300, SDS-PAGE); Acinetobacter calcoaceticus [Wales 1994]

Molecular weight:
- 132000 Da (gel filtration); Haloferax volcanii [Timpson 2012b]
- 26200 Da (2 * 26200, calculated from sequence); Thermococcus sibiricus [Stekhanova 2010]
- 27000 Da (gel filtration); Thermococcus kodakarensis [Wu 2013]
- 28700 Da (2 * 28700, SDS-PAGE); Thermococcus sibiricus [Stekhanova 2010]
- 31000 Da (1 * 31000, SDS-PAGE); Thermococcus kodakarensis [Wu 2013]
- 31464 Da; Thermococcus kodakarensis [Wu 2013]
- 36000 Da (x * 36000, SDS-PAGE); Homo sapiens [Lundova 2015]
- 36500 Da (1 * 36500, 2-D gel electrophoresis); Gallus gallus [Hirschberg 2001]
- 37000 Da (SDS-PAGE); Homo sapiens [Belyaeva 2002]
- 37300 Da (x * 37300, calculated and SDS-PAGE); Halobacterium sp. [Liliensiek 2013]
- 37800 Da (4 * 37800, SDS-PAGE); Haloferax volcanii [Timpson 2012b]
- 40300 Da (4 * 40300, SDS-PAGE); Acinetobacter calcoaceticus [Wales 1994]
- 41600 Da (x * 41600, His-tagged protein, SDS-PAGE, mass spectrometry); Haloarcula marismortui [Timpson 2012a]
- 42100 Da; Pectobacterium atrosepticum [Elleuche 2014]
- 43200 Da; Pectobacterium atrosepticum [Elleuche 2014]
- 43500 Da (1 * 43500, SDS-PAGE); Saccharomyces cerevisiae [Wales 1994]
- 56000-60000 Da (gel filtration); Thermococcus sibiricus [Stekhanova 2010]

pH optimum:
- 10 (oxidation of alcohol); Haloferax volcanii, Halobacterium salinarum [Timpson 2012b, Liliensiek 2013]
- 10 (oxidation of alcohols); Halobacterium sp. [Liliensiek 2013]
- 10 (oxidative reaction); Haloarcula marismortui [Timpson 2012a]
- 10-11.5 (oxidation reaction); Ralstonia sp. [Kulig 2013]
- 10.2 (cofactor NAD+); Leuconostoc mesenteroides [Hatanaka 1974]
- 10.2 (hexan-1-ol oxidation); Acinetobacter calcoaceticus [Wales 1994]
- 10.5 (assay at, oxidation of alcohols); Thermococcus sibiricus [Stekhanova 2010]
- 10.7 (hexan-1-ol oxidation); Saccharomyces cerevisiae [Wales 1994]
- 3 (reduction reaction); Thermococcus kodakarensis [Wu 2013]
- 5.5 (aldehyde reduction assay at); Pyrococcus horikoshii [Sugimoto 2017]
- 5.7 (aldehyde reduction); Cucumis melo [Rhodes 1973]
- 6 (reduction of aldehyde); Haloferax volcanii, Halobacterium salinarum [Timpson 2012b, Liliensiek 2013]
- 6 (reduction of aldehydes); Halobacterium sp. [Liliensiek 2013]
- 6 (reductive reaction); Haloarcula marismortui [Timpson 2012a]
- 6-9.5 (reduction reaction); Ralstonia sp. [Kulig 2013]
- 6.3 (reduction of retinal, sharp decrease above pH 6.3 and below pH 6.0); Rattus norvegicus [Fidge 1968]
- 6.5 (strain B593, butanal reduction); Clostridium beijerinckii [Hiu 1987]
- 6.5-7.5 (dependent on the substrate); Starmerella magnoliae [Bartsch 2020]
- 6.8 (hexanal reduction); Saccharomyces cerevisiae, Acinetobacter calcoaceticus [Wales 1994]
- 7; Pectobacterium atrosepticum [Elleuche 2014]
- 7.4 (assay at); Rattus norvegicus [Thomas 2005]
- 7.5 (assay at); Thermococcus sibiricus [Stekhanova 2013]
- 7.5 (assay at, reduction of ketones); Thermococcus sibiricus [Stekhanova 2010]
- 7.5 (strain B593, acetone reduction); Clostridium beijerinckii [Hiu 1987]
- 8.6 (cofactor NADP+); Leuconostoc mesenteroides [Hatanaka 1974]
- 9 (alcohol oxidation assay at); Pyrococcus horikoshii [Sugimoto 2017]
- 9 (oxidation reaction); Thermococcus kodakarensis [Wu 2013]
- 9.5 (ethanol oxidation, cofactor NAD+); Cucumis melo [Rhodes 1973]

pH range:
- 5-9 (aldehyde reduction, cofactor NADH, NADP dependent activity occurs only at pHs below 7); Cucumis melo [Rhodes 1973]
- 5.5-7; Rattus norvegicus [Fidge 1968]
- 6-8 (the enzyme shows around 50% of activity at pH 6.0, pH 6.5, and pH 8.0); Pectobacterium atrosepticum [Elleuche 2014]
- 6-9 (strain B592); Clostridium beijerinckii [Hiu 1987]
- 6.4-7.15 (hexanal reduction, 95% of maximal rate); Saccharomyces cerevisiae, Acinetobacter calcoaceticus [Wales 1994]
- 7-10.5 (ethanol oxidation, cofactor NAD+); Cucumis melo [Rhodes 1973]
- 9 (strain B592, gradual increase up to pH 9.0); Clostridium beijerinckii [Hiu 1987]

Temperature optimum:
- 28-42 °C (assay at); Starmerella magnoliae [Bartsch 2020]
- 30 °C (assay at); Pyrococcus horikoshii [Sugimoto 2017]
- 37 °C (assay at); Rattus norvegicus [Thomas 2005]
- 40 °C; Pectobacterium atrosepticum [Elleuche 2014]
- 55-60 °C (oxidation of alcohol); Halobacterium salinarum [Liliensiek 2013]
- 60 °C; Haloarcula marismortui [Timpson 2012a]
- 60 °C (assay at); Thermococcus sibiricus [Lyashenko 2010, Stekhanova 2013, Stekhanova 2010]
- 70 °C (oxidation of (2S,5S)-2,5-hexanediol, in presence of 1 M NaCl); Thermococcus sibiricus [Stekhanova 2013]
- 83 °C (oxidation of (2S,5S)-2,5-hexanediol, no addition of NaCl); Thermococcus sibiricus [Stekhanova 2013]
- 85-90 °C; Haloferax volcanii [Timpson 2012b]
- 90 °C; Thermococcus kodakarensis [Wu 2013]

Temperature range:
- 10-50 °C (30 to 60% of activity is observed between 20° and 30°C and 20% activity at 10 and 50°C, respectively); Pectobacterium atrosepticum [Elleuche 2014]
- 40-80 °C (40°C: about 50% of maximal activity, 80°C: about 70% of maximal activity); Haloarcula marismortui [Timpson 2012a]
- 50-75 °C (50°C: about 50% of maximal activity, 75°C: about 60% of maximal activity, oxidation of (2S,5S)-2,5-hexanediol, in presence of 1 M NaCl); Thermococcus sibiricus [Stekhanova 2013]
- 65-86 °C (65°C: about 50% of maximal activity, 86°C: about 50% of maximal activity, oxidation of (2S,5S)-2,5-hexanediol, no addition of NaCl); Thermococcus sibiricus [Stekhanova 2013]
- 70-95 °C (70°C: 60% of maximal activity, 95°C: 70% of maximal activity); Haloferax volcanii [Timpson 2012b]

Enzyme: EC 1.1.1.71: alcohol dehydrogenase [NAD(P)+].

References:
[Hirschberg 2001] Hirschberg, D.; Cederlund, E.; Crosas, B.; Jonsson, A.; Tryggvason, S.; Farres, J.; Pares, X.; Bergmann, T.; Jörnvall, H. N-terminal acetylation in a third protein family of vertebrate alcohol dehydrogenase/retinal reductase found through a proteomics approach in enzyme characterization (2001), Cell. Mol. Life Sci., 58, 1323-1326.
[Wales 1994] Wales, M.R.; Fewson, C.A. NADP-dependent alcohol dehydrogenases in bacteria and yeast: purification and partial characterization of the enzymes from Acinetobacter calcoaceticus and Saccharomyces cerevisiae (1994), Microbiology, 140, 173-183.
[Brophy 1990] Brophy, P.M.; Crowley, P.; Barrett, J. A novel NADPH/NADH-dependent aldehyde reduction enzyme isolated from the tapeworm Moniezia expansa (1990), FEBS Lett., 263, 305-307.
[Hiu 1987] Hiu, S.F.; Zhu, C.X.; Yan R.T.; Chen, J.S. Butanol-ethanol dehydrogenase and butanol-ethanol-isopropanol dehydrogenase: different alcohol dehydrogenases in two strains of Clostridium beijerinckii (Clostridium butylicium) (1987), Appl. Environ. Microbiol., 53, 697-703.
[Hatanaka 1974] Hatanaka, A.; Kajiwara, T.; Tomohiro, S. Purification and properties of alcohol dehydrogenase from Leuconostoc mesenteroides (1974), Agric. Biol. Chem., 38, 1819-1833.
[Rhodes 1973] Rhodes, M.J.C. Co-factor specificity of plant alcohol dehydrogenase (1973), Phytochemistry, 12, 307-314.
[Fidge 1968] Fidge, N.H.; Goodman, D.S. The enzymatic reduction of retinal to retinol in rat intestine (1968), J. Biol. Chem., 243, 4372-4379.
[Belyaeva 2002] Belyaeva, O.V.; Kedishvili, N.Y. Human pancreas protein 2 (PAN2) has a retinal reductase activity and is ubiquitously expressed in human tissues (2002), FEBS Lett., 531, 489-493.
[Montesano 2003] Montesano, M.; Hyytiainen, H.; Wettstein, R.; Palva, E.T. A novel potato defence-related alcohol:NADP+ oxidoreductase induced in response to Erwinia carotovora (2003), Plant Mol. Biol., 52, 177-189.
[Thomas 2005] Thomas, S.; Prabhu, R.; Balasubramanian, K.A. Retinoid metabolism in the rat small intestine (2005), Br. J. Nutr., 93, 59-63.
[Timpson 2012a] Timpson, L.M.; Alsafadi, D.; Mac Donnchadha, C.; Liddell, S.; Sharkey, M.A.; Paradisi, F. Characterization of alcohol dehydrogenase (ADH12) from Haloarcula marismortui, an extreme halophile from the Dead Sea (2012), Extremophiles, 16, 57-66.
[Lyashenko 2010] Lyashenko, A.V.; Bezsudnova, E.Y.; Gumerov, V.M.; Lashkov, A.A.; Mardanov, A.V.; Mikhailov, A.M.; Polyakov, K.M.; Popov, V.O.; Ravin, N.V.; Skryabin, K.G.; Zabolotniy, V.K.; Stekhanova, T.N.; Kovalchuk, M.V. Expression, purification and crystallization of a thermostable short-chain alcohol dehydrogenase from the archaeon Thermococcus sibiricus (2010), Acta Crystallogr. Sect. F, 66, 655-657.
[Stekhanova 2013] Stekhanova, T.N.; Bezsudnova, E.Y.; Mardanov, A.V.; Gumerov, V.M.; Artemova, N.; Kleymenov, S.Y.; Popov, V.O. Sodium chloride-induced modulation of the activity and thermal stability of short-chain oxidoreductase from the archaeon Thermococcus sibiricus (2013), Appl. Biochem. Biotechnol., 171, 1877-1889.
[Stekhanova 2010] Stekhanova, T.N.; Mardanov, A.V.; Bezsudnova, E.Y.; Gumerov, V.M.; Ravin, N.V.; Skryabin, K.G.; Popov, V.O. Characterization of a thermostable short-chain alcohol dehydrogenase from the hyperthermophilic archaeon Thermococcus sibiricus (2010), Appl. Environ. Microbiol., 76, 4096-4098.
[Timpson 2012b] Timpson, L.M.; Liliensiek, A.K.; Alsafadi, D.; Cassidy, J.; Sharkeym M.A.; Liddell, S.; Allers, T.; Paradisi, F. A comparison of two novel alcohol dehydrogenase enzymes (ADH1 and ADH2) from the extreme halophile Haloferax volcanii (2012), Appl. Microbiol. Biotechnol., 97, 195-203.
[Liliensiek 2013] Liliensiek, A.K.; Cassidy, J.; Gucciardo, G.; Whitely, C.; Paradisi, F. Heterologous overexpression, purification and characterisation of an alcohol dehydrogenase (ADH2) from Halobacterium sp. NRC-1 (2013), Mol. Biotechnol., 55, 143-149.
[Wu 2013] Wu, X.; Zhang, C.; Orita, I.; Imanaka, T.; Fukui, T.; Xing, X.H. Thermostable alcohol dehydrogenase from Thermococcus kodakarensis KOD1 for enantioselective bioconversion of aromatic secondary alcohols (2013), Appl. Environ. Microbiol., 79, 2209-2217.
[Elleuche 2014] Elleuche, S.; Fodor, K.; von der Heyde, A.; Klippel, B.; Wilmanns, M.; Antranikian, G. Group III alcohol dehydrogenase from Pectobacterium atrosepticum: insights into enzymatic activity and organization of the metal ion-containing region (2014), Appl. Microbiol. Biotechnol., 98, 4041-4051.
[Zheng 2015] Zheng, T.; Olson, D.G.; Tian, L.; Bomble, Y.J.; Himmel, M.E.; Lo, J.; Hon, S.; Shaw, A.J.; van Dijken, J.P.; Lynd, L.R. Cofactor specificity of the bifunctional alcohol and aldehyde dehydrogenase (AdhE) in wild-type and mutant Clostridium thermocellum and Thermoanaerobacterium saccharolyticum (2015), J. Bacteriol., 197, 2610-2619.
[Brown 2011] Brown, S.D.; Guss, A.M.; Karpinets, T.V.; Parks, J.M.; Smolin, N.; Yang, S.; Land, M.L.; Klingeman, D.M.; Bhandiwad, A.; Rodriguez, M. Jr.; Raman, B.; Shao, X.; Mielenz, J.R.; Smith, J.C.; Keller, M.; Lynd, L.R. Mutant alcohol dehydrogenase leads to improved ethanol tolerance in Clostridium thermocellum (2011), Proc. Natl. Acad. Sci. USA, 108, 13752-71375.
[Holec 2016] Holec, C.; Neufeld, K.; Pietruszka, J. P450 BM3 monooxygenase as an efficient NAD(P)H-oxidase for regeneration of nicotinamide cofactors in ADH-catalysed preparative scale biotransformations (2016), Adv. Synth. Catal., 358, 1810-1819.
[Kulig 2013] Kulig, J.; Frese, A.; Kroutil, W.; Pohl, M.; Rother, D. Biochemical characterization of an alcohol dehydrogenase from Ralstonia sp. (2013), Biotechnol. Bioeng., 110, 1838-1848.
[Lundova 2015] Lundova, T.; Zemanova, L.; Malcekova, B.; Skarka, A.; Stambergova, H.; Havrankova, J.; Safr, M.; Wsol, V. Molecular and biochemical characterisation of human short-chain dehydrogenase/reductase member 3 (DHRS3) (2015), Chem. Biol. Interact., 234, 178-187.
[Bartsch 2020] Bartsch, S.; Brummund, J.; Koepke, S.; Straatman, H.; Vogel, A.; Schuermann, M. Optimization of alcohol dehydrogenase for industrial scale oxidation of lactols (2020), Biotechnol. J., 15, e2000171 .
[An 2019] An, J.; Nie, Y.; Xu, Y. Structural insights into alcohol dehydrogenases catalyzing asymmetric reductions (2019), Crit. Rev. Biotechnol., 39, 366-379 .
[Sugimoto 2017] Sugimoto, C.; Takeda, K.; Kariya, Y.; Matsumura, H.; Yohda, M.; Ohno, H.; Nakamura, N. A method of expression for an oxygen-tolerant group III alcohol dehydrogenase from Pyrococcus horikoshii OT3 (2017), J. Biol. Inorg. Chem., 22, 527-534 .